# all-trans-zeta-Carotene + 2 Oxygen + 2 Reduced acceptor <=> Lycopene + 4 H2O + 2 Acceptor
KEGG reaction R04799

Equation:
all-trans-zeta-Carotene + 2 Oxygen + 2 Reduced acceptor <=> Lycopene + 4 H2O + 2 Acceptor

Compounds:
- H2O (C00001, H2O)
- Oxygen (C00007, O2)
- Acceptor (C00028)
- Reduced acceptor (C00030)
- all-trans-zeta-Carotene (C05430, C40H60)
- Lycopene (C05432, C40H56)

Substrate-product pairs:
- all-trans-zeta-Carotene / Lycopene (RC01959)

Comment:
- multi-step reaction
- see R04798 R04800
